Functions of Viroporins in the Viral Life Cycle and Their Regulation of Host Cell Responses
Functions of Viroporins in the Viral Life Cycle and Their Regulation of Host Cell Responses. Xiaoyan Xia, et al. Front Immunol. 2022;13:890549. PMC9202500, F5

Viroporins regulate apoptosis. Apoptosis can be activated through two major signaling pathways, the death receptor-mediated pathway, and the mitochondrial pathway. Viroporins can induce apoptosis by changing calcium ion concentration, reducing mitochondrial membrane potential, recruiting apoptosis-related factors, and activating endoplasmic reticulum stress. Some viroporins can also inhibit apoptosis. Ub, Ubiquitin. Figure adapted from ().

Possible Homo sapiens genes, matched automatically to the figure's text: XBP1, ATF4, ATF6, CAT, BID, BAX, VDAC1
Possible Mus musculus genes, matched automatically to the figure's text: Xbp1, Atf4, Atf6, Pv, Cat, Bid, ba, Bax, Vdac1
